MNXR186798: reaction in the MetaNetX namespace

Reaction: diphosphate (MNXM11) + menaquinol-4 (MNXM819046) = menadiol (MNXM3658) + (2E,6E,10E)-geranylgeranyl diphosphate (MNXM728266)
Mass and charge balanced.
Compounds:
- diphosphate (MNXM11; chebi:33019), HO7P2, charge -3, SMILES [H]OP(=O)([O-])OP(=O)([O-])[O-]
- menaquinol-4 (MNXM819046; chebi:193091), C31H42O2, charge 0, SMILES CC(C)=CCC/C(C)=C/CC/C(C)=C/CC/C(C)=C/CC1=C(O)C2=C(C=CC=C2)C(O)=C1C
- menadiol (MNXM3658; chebi:6746), C11H10O2, charge 0, SMILES CC1=CC(O)=C2C=CC=CC2=C1O
- (2E,6E,10E)-geranylgeranyl diphosphate (MNXM728266; chebi:58756), C20H33O7P2, charge -3, SMILES CC(C)=CCC/C(C)=C/CC/C(C)=C/CC/C(C)=C/COP(=O)([O-])OP(=O)([O-])[O-]
EC numbers: 2.5.1.M22

The same reaction in each source database:
- MetaCyc RXN-19669: geranylgeranyl diphosphate + menadiol => menaquinol-4 + diphosphate
- Rhea 74083: menadiol + (2E,6E,10E)-geranylgeranyl diphosphate = menaquinol-4 + diphosphate
- ModelSEED rxn46302: Geranylgeranyl diphosphate + Menadiol = PPi + H+ + MKH2-4
